D-myo-inositol-5-phosphate metabolism

Organism: Arabidopsis thaliana
Source: AraCyc 15.0

Identifier: PWY-6367
Pathway class: Cyclitol Biosynthesis; Phospholipid Biosynthesis
Linked pathways: 1-phosphatidyl-1D-myo-inositol 3,5-bisphosphate -> 3-phosphoinositide biosynthesis; D-myo-inositol (1,4,5)-trisphosphate -> D-myo-inositol (1,4,5)-trisphosphate degradation -> D-myo-inositol (1,3,4)-trisphosphate biosynthesis
Evidence: experimental
References: PMID 18774718

Summary:
General Background

myo-Inositol-containing phospholipids play an important role in the control of cellular functions within eukaryotic cells, being part of the intracellular signal transductions pathways from various regulators, including hormones, neurotransmitters, growth factors, and serum [PMID 164246]. When these regulators interact with their receptors in cell membranes, they induce the hydrolysis of certain phosphoinositides to produce second messenger molecules.

phosphatidylinositol 5-phosphate was discovered in 1997 in mammalian fibroblasts as a source for phosphatidylinositol 4,5-bisphosphate [PMID 9367159], and is still considered the least-characterized member of the phosphoinositol family. It is believed to play a role as a regulator of membrane trafficking [PMID 18774718]. 

The best established pathway for the synthesis of phosphatidylinositol 5-phosphate is the dephosphorylation of 1-phosphatidyl-1D-myo-inositol 3,5-bisphosphate, catalyzed by a number of myotubularin-related phosphatases, such as MTMR3 [PMID 11676921] and MTMR14 [PMID 17008356]. Another source for the compound is the removal of the 4-phosphate group from a 1-phosphatidyl-1D-myo-inositol 4,5-bisphosphate by either of two dedicated phsphatases, encoded by TMEM55A and TMEM55B [PMID 16365287].

It has been shown that phosphatidylinositol 5-phosphate is phosphorylated to a 1-phosphatidyl-1D-myo-inositol 4,5-bisphosphate by phosphatidylinositol-5-phosphate 4-kinase, encoded by PIP4K2A [PMID 9367159]. However, the concentration of phosphatidylinositol 5-phosphate in the cell is very low (about 2% of phosphatidylinositol 4-phosphate), and thus it is unlikely that its main role is as a source of a 1-phosphatidyl-1D-myo-inositol 4,5-bisphosphate biosynthesis. However, the exact role of this compound in the cell is still unknown.

Reactions in order:
1. a 1-phosphatidyl-1D-myo-inositol 4,5-bisphosphate + H2O => a 1-phosphatidyl-1D-myo-inositol 5-phosphate + phosphate (EC 3.1.3.78; RXN-9779)
   no enzyme is linked to this step in the database
   follows step 3
2. 1-phosphatidyl-1D-myo-inositol 3,5-bisphosphate + H2O => a 1-phosphatidyl-1D-myo-inositol 5-phosphate + phosphate (EC 3.1.3.95; RXN-10958)
   enzyme: Phosphatidylinositol-3,5-bisphosphate 3-phosphatase, encoded by AT3G10550.1; evidence: experimental, PMID 19901554
   enzyme: inositol or phosphatidylinositol phosphatase, encoded by AT5G04540.1; evidence: computational
3. a 1-phosphatidyl-1D-myo-inositol 5-phosphate + ATP => a 1-phosphatidyl-1D-myo-inositol 4,5-bisphosphate + ADP + H+ (EC 2.7.1.149; 2.7.1.149-RXN)
   no enzyme is linked to this step in the database
   follows step 1
4. a 1-phosphatidyl-1D-myo-inositol 4,5-bisphosphate + H2O => a 1,2-diacyl-sn-glycerol + D-myo-inositol (1,4,5)-trisphosphate + H+ (EC 3.1.4.11; 3.1.4.11-RXN)
   enzyme: phosphoinositide phospholipase C, encoded by AT3G55940.1, AT2G40116.1, AT5G58690.1, AT4G34920.1, AT5G58700.1, AT4G34930.1, AT4G38530.1, AT4G38690.1, AT3G47220.1, AT1G13680.1; evidence: computational
   enzyme: phosphatidylinositol 4,5-bisphosphate lipase C, gene not recorded; activated by Ca2+, Mg2+; inhibited by Mn2+; Km a 1-phosphatidyl-1D-myo-inositol 4,5-bisphosphate 200 µM; evidence: experimental, PMID 1310875
   enzyme: phosphatidylinositol 4,5-bisphosphate lipase C, encoded by AT3G47290.2; evidence: computational
   enzyme: phospholipase C, encoded by AtPLC2 + AtPLC2 (AT3G08510.1); located in membrane; evidence: experimental, PMID 11377433. Note: The enzyme activity of AtPLC2 requires micromolar Ca2+. Its maximum hydrolytical activity was reached with 1 micromolar Ca2+.
   enzyme: phospholipase C, encoded by AtPLC1 + AtPLC1 (AT5G58670.1); evidence: experimental, PMID 7732004. Note: AtPLC1 hydrolyzes PIP2 in a Ca2+ dependent manner. The optimum Ca2+ concentration is 1 micromolar. AtPLC1 also hydrolyzes PI (phosphotidylinositol) but at a lower activity compared to PIP2. Its catalytic activity with PI requires higher concentration of Ca2+.

Genes (15): MTM1, MTM2, AT3G55940, AT2G40116, PLC5, AT4G34920, PLC4, PLC8, AT4G34930, PLC1, AT4G38690, PLC9, AT1G13680, PLC2, AtPLC1
